MAGEA12 (Homo sapiens): relations recorded in Comparative Toxicogenomics Database
This database curates links between chemicals and genes. Its gene-to-gene pairs are inferred by rule, often only because both genes are linked to the same chemical, so the cited papers may not show a direct effect.

MAGEA12 has its expression controlled by MIR34A.
MAGEA12 is affected by 5-aza-2'-deoxycytidine [PMID 18791715, 21856257]; 5-fluorouracil [PMID 15352031]; N(alpha)-methyl-L-tryptophan [PMID 31054353]; Resveratrol [PMID 23557933]; aflatoxin B1 [PMID 27153756]; atrazine [PMID 22378314]; benzo[a]pyrene [PMID 27901495]; butanal [PMID 26079696]; methotrexate [PMID 24449571]; temozolomide [PMID 31758290]; valproic acid [PMID 28001369, 29154799].
MAGEA12 is in a complex with MIR34A.